Automatic matches of the figure's words to Homo sapiens gene names (unchecked): E2F6, NFKBIA, IKBKB, E2F5, E2F2, IKBKG, CHUK, NFKB1, E2F1, E2F3, CNTN2, CDK2, E2F4, E2F8, E2F7

Caption: Inhibition mechanism of BMS-345541 and Purvalanol A in HTLV-1 infected cells results in blocking canonical NF-κB signaling pathway and cell cycle progression. In the absence of drug, hyperactive IKK complex phosphorylates IκB-α resulting in IκB-α degradation and p65/p50 translocation. The genes transcribed by p65/50 include anti-apoptotic genes which are responsible for survival of virus infected cells. In the presence of BMS-345541, the activity of IKK complex is inhibited which results in decreased IκB-α phosphorylation, therefore p65/p50 are kept in cytoplasm. Hence, the expression of anti-apoptotic proteins are decreased which make HTLV-1 infected cells more susceptible and sensitive to the action of the drug. Without drugs, cyclin E/CDK2 phosphorylates Rb and induces Rb degradation. The free E2F then transcribes genes which are necessary for G1/S transition. However, Purvalanol A inhibits CDK2 (a non-essential protein in the life cycle of a cell) activity, as previously shown by us, which results in decreased Rb phsophorylation and inactivated E2F. Therefore, the infected cells may be blocked at the G1 checkpoint and simultaneously have lower viral expression.
Paper: Two specific drugs, BMS-345541 and purvalanol A induce apoptosis of HTLV-1 infected cells through inhibition of the NF-kappaB and cell cycle pathways. Emmanuel Agbottah, et al. AIDS Res Ther. 2008;5:12-12. PMC2483717, Figure 7
Pathway figure: Inhibition mechanism of BMS-345541 and Purvalanol A in HTLV-1 infected cells results in blocking canonical NFKB signaling pathway and cell cycle progression
